Candidate Homo sapiens genes, from OCR of the figure and alias matching: TFAM, TLR9, ECE1

Caption: Mitochondrial DNA (mtDNA), when released from necrotic cells, remains associated with TFAM. As in Type I interferon production, TFAM augments the proinflammatory immune response to mtDNA by associating with RAGE (and related heparin sulfate moieties) and TLR9, respectively, to promote endosomal processing, including endosomal receptor (TLR9) recycling by ECE-1, and signal transduction via PI3K/Akt and ERK pathway activation to induce splenic dendritic cell TNFα gene transcription and protein translation and release.
Paper: Mitochondrial Transcription Factor A, an Endogenous Danger Signal, Promotes TNFα Release via RAGE- and TLR9-Responsive Plasmacytoid Dendritic Cells. Mark W. Julian, et al. PLoS One. 2013;8(8):e72354. PMC3741150, F8
Pathway figure: Mitochondrial Transcription Factor A, an Endogenous Danger Signal, Promotes TNFA Release via RAGE- and TLR9-Responsive Plasmacytoid Dendritic Cells
